a (4S)-2,3-dehydroflavan-3,4-diol (cpd37816) in ModelSEED biochemistry

formula C15H3O3R9, charge 0; SMILES *c1c(*)c(*)c(C2Oc3c(*)c(*)c(*)c(*)c3C(=O)C2O)c(*)c1*

ChEBI 138178

Formed in:
- O2 + 2-Oxoglutarate + CPD-11512 <=> H2O + CO2 + Succinate + a (4S)-2,3-dehydroflavan-3,4-diol (rxn53700)
Consumed in:
- a (4S)-2,3-dehydroflavan-3,4-diol <=> H2O + 3-OH-Anthocyanidins (rxn53701)